Text mining of the figure suggests these Homo sapiens genes: IL1A, TNF, TNFRSF13C, TNFRSF8, TNFRSF18, TNFRSF19, TNFRSF13B, SHC2, GRB2, SOS1, TNFRSF17, SHC3, SOS2, SHC4, MYD88, SOCS2, IRAK1, SOCS3, SOCS4, SOCS7, HRAS, KRAS, ECSIT, TRADD, TAB1, MAP3K7, MAP3K1, PTPN11, MAP3K5, RIPK1, MAP2K6, TNIK, MAPK13, MAPK14, NFKBIB, NFKBIE, STAT3, MAP2K1, JUN, CEBPB, TCF4, LBP, ORM1, ORM2, FGA, AHSG, APOA1, APOA2, APOH, HRG, HP, HPX, ITIH2, AGT, RBP1, RBP2, CFB, FGG, SAA2, FN1, C1S, ITIH3, SOD2, C5, C9

Paper: PMC3294426
Pathway figure: Into the Eye of the Cytokine Storm
